Protoporphyrin-IX biosynthesis in Geobacter metallireducens (strain ATCC 53774 / DSM 7210 / GS-15)

Class: Porphyrin-containing compound metabolism

Sub-pathway: 5-aminolevulinate from L-glutamyl-tRNA(Glu)
Step 1 of 2: Glutamyl-tRNA reductase, gene hemA (Gmet_3233), UniProt Q39QM8, EC 1.2.1.70
  (S)-4-amino-5-oxopentanoate + tRNA(Glu) + NADP(+) = L-glutamyl-tRNA(Glu) + NADPH + H(+) [RHEA:12344]
  Evidence for the pathway: by sequence model
Step 2 of 2: Glutamate-1-semialdehyde 2,1-aminomutase, gene hemL (Gmet_3356), UniProt Q39QA6, EC 5.4.3.8
  (S)-4-amino-5-oxopentanoate = 5-aminolevulinate [RHEA:14265]
  Cofactors: pyridoxal 5'-phosphate
  Location: Cytoplasm
  Evidence for the pathway: by sequence model

Sub-pathway: coproporphyrinogen-III from 5-aminolevulinate
Step 2 of 4: Porphobilinogen deaminase, gene hemC (Gmet_3234), UniProt Q39QM7, EC 2.5.1.61
  4 porphobilinogen + H2O = hydroxymethylbilane + 4 NH4(+) [RHEA:13185]
  Cofactors: dipyrromethane
  Evidence for the pathway: by sequence model
Step 4 of 4: Uroporphyrinogen decarboxylase, gene hemE (Gmet_0016), UniProt Q39ZQ8, EC 4.1.1.37
  uroporphyrinogen III + 4 H(+) = coproporphyrinogen III + 4 CO2 [RHEA:19865]
  Location: Cytoplasm
  Evidence for the pathway: by sequence model
